# osomolarity two-component system, sensor histidine kinase TcsA
KEGG ortholog K19692
Symbol: TCSA
EC: 2.7.13.3

## Pathways
Two-component system (map02020)

## Functional classification
KEGG Orthology (KO) > Brite Hierarchies > Protein families: metabolism > Protein kinases
KEGG Orthology (KO) > Brite Hierarchies > Protein families: signaling and cellular processes > Two-component system
Enzymes > 2. Transferases > 2.7  Transferring phosphorus-containing groups > 2.7.13  Protein-histidine kinases > 2.7.13.3  histidine kinase
Protein kinases > Histidine kinases > Other
Two-component system > Other families > SLN1-YPD1-SSK1/SKN7 (osmosensing)

## Cross-references
COG: COG0642 COG0745 COG0784 COG2202
GO: 0000155

## References
Virginia M et al. A novel 'two-component' protein containing histidine kinase and response regulator domains required for sporulation in Aspergillus nidulans. Curr Genet 37:364-72 (2000) doi:10.1007/s002940000123
Grice CM et al. Receptor-mediated signaling in Aspergillus fumigatus. Front Microbiol 4:26 (2013) doi:10.3389/fmicb.2013.00026
Duran R et al. Role of the osmotic stress regulatory pathway in morphogenesis and secondary metabolism in filamentous fungi. Toxins (Basel) 2:367-81 (2010) doi:10.3390/toxins2040367
